Sodium channel protein type 4 subunit alpha (gene SCN4A, UniProt P35499, HMDBP09084, locus 17q23.3); also called SkM1, Sodium channel protein skeletal muscle subunit alpha, Sodium channel protein type IV subunit alpha, Voltage-gated sodium channel subunit alpha Nav1.4

Organism: Homo sapiens
Location: Membrane; Multi-pass membrane protein
General function: Involved in ion channel activity
Specific function: This protein mediates the voltage-dependent sodium ion permeability of excitable membranes. Assuming opened or closed conformations in response to the voltage difference across the membrane, the protein forms a sodium-selective channel through which Na(+) ions may pass in accordance with their electrochemical gradient. This sodium channel may be present in both denervated and innervated skeletal muscle
Domains: Ion_trans (PF00520), Na_trans_assoc (PF06512)

Associated metabolites:
Sodium; 4'-Hydroxydiclofenac (PMID 15824190, 15032643, 15574747); 4-Hydroxypropofol (PMID 18574460); Zonisamide (PMID 20025128, 18433351, 20001433, 14704463, 19948168, 15511691, 19557119); Flecainide (PMID 14608015); Fospropofol (PMID 18574460)

Gene Ontology:
Component: macromolecular complex; voltage-gated sodium channel complex; sodium channel complex; cation channel complex; ion channel complex; cell part; protein complex; membrane
Function: cation channel activity; voltage-gated sodium channel activity; sodium channel activity; transporter activity; ion channel activity; ion transmembrane transporter activity; substrate-specific transmembrane transporter activity; transmembrane transporter activity
Process: transmembrane transport; establishment of localization; monovalent inorganic cation transport; sodium ion transport; cation transport; ion transport; transport

References:
PMID 16625196, PMID 18162704, PMID 19118277, PMID 1315496, PMID 1310396, PMID 12766226, PMID 1339144, PMID 1310898, PMID 1659948, PMID 1659668, PMID 1338909, PMID 1316765, PMID 8388676, PMID 8308722, PMID 8242056, PMID 8058156, PMID 7695243, PMID 8580427, PMID 9392583, PMID 10369308, PMID 10218481, PMID 10599760, PMID 10727489, PMID 10851391, PMID 10944223, PMID 11558801, PMID 11591859, PMID 15596759, PMID 15790667, PMID 16786525, PMID 16832098, PMID 17212350, PMID 17998485, PMID 18203179, PMID 18046642, PMID 18690054, PMID 18166706, PMID 19015483, PMID 18337100, PMID 19077043